Relations of Homo sapiens CDK14 in PhosphoSitePlus, through Pathway Commons

CDK14 controls phosphorylation of CCNY [PMID 19648646, 20068231, 20166139, 20363803, 20686112, 22251793 and 16 more]; LRP6 [PMID 14731402, 16341017, 16890161, 18772438, 20303298, 21237163 and 27 more]; PPP1R2 [PMID 9405437, 12761178, 18491316, 18669648, 19690332, 21983960 and 5 more]; TAGLN2 [PMID 18088087, 18212344, 18669648, 19413330, 19651622, 19690332 and 31 more].